Curated lipid reactions of one Homo sapiens enzyme (SwissLipids):

- acetyl-CoA + (R)-carnitine => (R)-O-acetylcarnitine + CoA [RHEA:21137]

Together, these records describe CRAT (Carnitine O-acetyltransferase, P43155), Homo sapiens.